9-hydroxyfraxinellone-9-O-glucoside
Homo sapiens, Comparative Toxicogenomics Database, MeSH C574017

Interactions in context:
- 9-hydroxyfraxinellone-9-O-glucoside binds to and affects the activity of SRC protein (PMID 22470466)
